Pathway figure: Schematic of locations of ferulate 5‐hydroxylase (F5H) and caffeic acid O‐methyltransferase (COMT) in the lignin biosynthetic pathway
Paper: Simultaneous regulation of F5H in COMT‐RNAi transgenic switchgrass alters effects of COMT suppression on syringyl lignin biosynthesis. Zhenying Wu, et al. Plant Biotechnol J. 2019 Apr;17(4):836-845. PMC6419721, F1
Text mining of the figure suggests these Homo sapiens genes: COMT
